MNXR201488: reaction in the MetaNetX namespace

Reaction: S-adenosyl-L-homocysteine (MNXM1102167) + 1,2-di-(9Z-octadecenoyl)-sn-glycero-3-phosphocholine (MNXM1364449) + H(+) (MNXM1) = S-adenosyl-L-methionine (MNXM1363767) + 1,2-di-(9Z-octadecenoyl)-sn-glycero-3-phospho-N,N-dimethylethanolamine (MNXM72998)
Mass and charge balanced.
Compounds:
- S-adenosyl-L-homocysteine (MNXM1102167; chebi:57856), C14H20N6O5S, charge 0, SMILES NC1=NC=NC2=C1N=CN2[C@@H]1O[C@H](CSCC[C@H]([NH3+])C(=O)[O-])[C@@H](O)[C@H]1O
- 1,2-di-(9Z-octadecenoyl)-sn-glycero-3-phosphocholine (MNXM1364449; chebi:74669), C44H84NO8P, charge 0, SMILES CCCCCCCC/C=C\CCCCCCCC(=O)OC[C@H](COP(=O)([O-])OCC[N+](C)(C)C)OC(=O)CCCCCCC/C=C\CCCCCCCC
- H(+) (MNXM1; mnx:PROTON), H, charge 1, SMILES [H+]
- S-adenosyl-L-methionine (MNXM1363767; chebi:59789), C15H23N6O5S, charge 1, SMILES C[S+](CC[C@H]([NH3+])C(=O)[O-])C[C@H]1O[C@@H](N2C=NC3=C2N=CN=C3N)[C@H](O)[C@@H]1O
- 1,2-di-(9Z-octadecenoyl)-sn-glycero-3-phospho-N,N-dimethylethanolamine (MNXM72998; chebi:85680), C43H82NO8P, charge 0, SMILES CCCCCCCC/C=C\CCCCCCCC(=O)OC[C@H](COP(=O)([O-])OCC[NH+](C)C)OC(=O)CCCCCCC/C=C\CCCCCCCC

The same reaction in each source database:
- Rhea 70623: 1,2-di-(9Z-octadecenoyl)-sn-glycero-3-phospho-N,N-dimethylethanolamine + S-adenosyl-L-methionine = 1,2-di-(9Z-octadecenoyl)-sn-glycero-3-phosphocholine + S-adenosyl-L-homocysteine + H(+)
